MNXR203801: reaction in the MetaNetX namespace

Reaction: L-homocysteinyl-AMP (MNXM1412807) = H(+) (MNXM1) + AMP (MNXM728294) + L-homocysteine thiolactone (MNXM738607)
Mass and charge balanced.

The same reaction in each source database:
- MetaCyc RXN-23923: (L-homocysteinyl)adenylate => L-homocysteine thiolactone + AMP + H+
- Rhea 83883: L-homocysteinyl-AMP = L-homocysteine thiolactone + AMP + H(+)
